SPC25 (SGD:S000000820)
GO-CAM causal activity model. Organism: Saccharomyces cerevisiae S288C.

Annotated activities:
- SPC25 has no recorded molecular function [no data found: GO_REF:0000015]
- SPC25 acts in centromere clustering [mutant phenotype: PMID 11179222]
- SPC25 acts in chromosome segregation [mutant phenotype: PMID 11266451]
Other statements:
- SPC25 (located in kinetochore) [mutant phenotype: PMID 11179222]
- SPC25 (part of Ndc80 complex) [physical interaction: PMID 11179222]